L-histidine biosynthesis in Hydrogenobaculum sp. (strain Y04AAS1)

Class: Amino-acid biosynthesis

Sub-pathway: L-histidine from 5-phospho-alpha-D-ribose 1-diphosphate
Step 1 of 9: ATP phosphoribosyltransferase, gene hisG (HY04AAS1_0632), UniProt B4U858, EC 2.4.2.17
  1-(5-phospho-beta-D-ribosyl)-ATP + diphosphate = 5-phospho-alpha-D-ribose 1-diphosphate + ATP [RHEA:18473]
  Location: Cytoplasm
  Function: Catalyzes the condensation of ATP and 5-phosphoribose 1-diphosphate to form N'-(5'-phosphoribosyl)-ATP (PR-ATP). Has a crucial role in the pathway because the rate of histidine biosynthesis seems to be controlled primarily by regulation of HisG enzymatic activity.
  Evidence for the pathway: by sequence model
Step 5 of 9: Imidazole glycerol phosphate synthase subunit HisF, gene hisF (HY04AAS1_0445), UniProt B4U7M4, EC 4.3.2.10
  5-[(5-phospho-1-deoxy-D-ribulos-1-ylimino)methylamino]-1-(5-phospho-beta-D-ribosyl)imidazole-4-carboxamide + L-glutamine = D-erythro-1-(imidazol-4-yl)glycerol 3-phosphate + 5-amino-1-(5-phospho-beta-D-ribosyl)imidazole-4-carboxamide + L-glutamate + H(+) [RHEA:24793]
  Location: Cytoplasm
  Function: IGPS catalyzes the conversion of PRFAR and glutamine to IGP, AICAR and glutamate. The HisF subunit catalyzes the cyclization activity that produces IGP and AICAR from PRFAR using the ammonia provided by the HisH subunit.
  Evidence for the pathway: by sequence model
Step 6 of 9: Imidazoleglycerol-phosphate dehydratase, gene hisB (HY04AAS1_0373), UniProt B4U7F2, EC 4.2.1.19
  D-erythro-1-(imidazol-4-yl)glycerol 3-phosphate = 3-(imidazol-4-yl)-2-oxopropyl phosphate + H2O [RHEA:11040]
  Location: Cytoplasm
  Evidence for the pathway: by sequence model
Step 7 of 9: Histidinol-phosphate aminotransferase, gene hisC (HY04AAS1_1136), UniProt B4U9L1, EC 2.6.1.9
  L-histidinol phosphate + 2-oxoglutarate = 3-(imidazol-4-yl)-2-oxopropyl phosphate + L-glutamate [RHEA:23744]
  Cofactors: pyridoxal 5'-phosphate
  Evidence for the pathway: by sequence model
